Caption: Animal models for mixed dementia. (Top Left) Pathophysiologic ramifications of chronic hypoxia introduced following a hypothetical stroke or other vascular pathology. Under the conditions of chronic hypoxia, various cellular and molecular features of Alzheimer's Disease pathophysiology are exacerbated and/or accelerated. (Top Right) Hypoxia introduces cellular oxidative stress—a redundant cellular pathomechanism in AD. Oxidative stress, tau pathology, and Aβ pathology are mutually interconnected via numerous mechanisms, as exemplified by glycogen synthase kinase 3β (GSK3β) 234 . Aβ pathology can likely initiate GSK3β-mediated phosphorylation of tau protein and mitochondrial proteins, which presumably promotes tau pathology, mitochondrial dysfunction, and oxidative stress 235. Additionally, acute and chronic hypoxia mediate transcriptional regulation via hypoxia inducible factors (HIFs). HIF-mediated transcriptional regulation likely contributes to beneficial adaptation to chronic hypoxia in the cerebral tissue microenvironment by promoting angiogenesis via upregulation of genes in the VEGF pathway. However, HIF-mediated transcriptional regulation may also be considered maladaptive, as HIFs also promote Aβ pathology by upregulating expression and activities of enzymes involved in amyloid precursor protein (APP) processing, introducing a bias towards production of pathologically relevant Aβ peptides such as Aβ42. (Bottom) Various mixed dementia models can be conceived by incorporating aspects of AD models with an appropriate experimental paradigm that introduces chronic hypoxia, such as a device that limits vascular patency or chronic exposure to hypoxic conditions. However, careful design must be exercised for such models, as different AD models showcase different aspects of AD pathology variably across the animal lifespan. Time course, background genetic environment in the model, and expression pattern of a pathologically relevant human transgene all influence selection of a model and interpretation of results. As an example, with very few exceptions, relevant tau pathology does not naturally present over the lifespan of rodents without use of a transgenic animal featuring a pathologically relevant MAPT variant (e.g. P301L, P301S), gene knock-in design, or seed injection of synthetic oligomeric tau (oTau) or patient-derived tau. Modeling Aβ pathology can be achieved using transgenic animals and/or gene knock-in of mutant or variant human genes implicated in the amyloidogenic pathway, such as amyloid precursor protein 1(APP1) or presenilin-1 (PSEN1). Additionally, synthetic oligomeric seed models (oAβ) and patient derived Aβ seeds have been successfully employed in animal models of AD. Other models include genetic knock-in of other pathologically relevant human genes that attempt to model other aspects of dementia such as neuroinflammation or Aβ clearance. These knock-in strategies usually are selected in an animal model that already produces tau or Aβ pathology, or both. Examples included are triggering receptor expressed on myeloid cells 2 (TREM2) KI and apolipoprotein E4 (APOE4) KI models. Systemic administration of lipopolysaccharide (LPS) may also be used to model neuroinflammation in an AD or MD model. Many other AD models could be used in a hypothetical mixed dementia model. Generally, an ideal animal model for MD would capture a pathophysiologic feature of AD that exhibits mechanistic synergy with a translationally relevant vascular pathological effect introduced as an independent variable which is counter-balanced by a control group in the experimental design. Created in BioRender. Wohlfeld, C. (2025) https://BioRender.com/fen8ank
Paper: The pathophysiology of mixed Alzheimer's disease and vascular dementia. Mutaz Sarhan, et al. Theranostics. 2025;15(18). PMC12486426, F3
Pathway figure: Animal models for mixed dementia
